Pyridoxine 5'-phosphate biosynthesis in Campylobacter jejuni subsp. doylei (strain ATCC BAA-1458 / RM4099 / 269.97)

Class: Cofactor biosynthesis

Sub-pathway: pyridoxine 5'-phosphate from D-erythrose 4-phosphate
Step 3 of 5: Phosphoserine aminotransferase, gene serC (JJD26997_1632), UniProt A7H543, EC 2.6.1.52
  O-phospho-L-serine + 2-oxoglutarate = 3-phosphooxypyruvate + L-glutamate [RHEA:14329]
  4-(phosphooxy)-L-threonine + 2-oxoglutarate = (R)-3-hydroxy-2-oxo-4-phosphooxybutanoate + L-glutamate [RHEA:16573]
  Cofactors: pyridoxal 5'-phosphate
  Location: Cytoplasm
  Function: Catalyzes the reversible conversion of 3-phosphohydroxypyruvate to phosphoserine and of 3-hydroxy-2-oxo-4-phosphonooxybutanoate to phosphohydroxythreonine.
  Evidence for the pathway: by sequence model
Step 5 of 5: Pyridoxine 5'-phosphate synthase, gene pdxJ (JJD26997_0487), UniProt A7H2E1, EC 2.6.99.2
  3-amino-2-oxopropyl phosphate + 1-deoxy-D-xylulose 5-phosphate = pyridoxine 5'-phosphate + phosphate + 2 H2O + H(+) [RHEA:15265]
  Location: Cytoplasm
  Evidence for the pathway: by sequence model
